MNXR184228: reaction in the MetaNetX namespace

Reaction: nitrite (MNXM107) + 2 an oxidized c-type cytochrome (MNXM230) + H2O (WATER) = H(+) (MNXM1) + 2 Cytochromes-C-Reduced (MNXM537) + nitroxyl (MNXM726496) + O2 (MNXM735438)
Mass and charge balanced.
Compounds:
- nitrite (MNXM107; chebi:16301), NO2, charge -1, SMILES O=N[O-]
- an oxidized c-type cytochrome (MNXM230; metacycM:Cytochromes-C-Oxidized), C34H32FeN4O4S2*2, charge -1, SMILES [*]SC(C)C1=C(C)C2=CC3=C(C(C)S[*])C(C)=C4C=C5C(C)=C(CCC(=O)[O-])C6=[N+]5[Fe-]5(N7C(=CC1=[N+]25)C(C)=C(CCC(=O)[O-])C7=C6)N43
- H2O (WATER; mnx:WATER), H2O, charge 0, SMILES [H]O[H]
- H(+) (MNXM1; mnx:PROTON), H, charge 1, SMILES [H+]
- Cytochromes-C-Reduced (MNXM537; seedM:cpd26785), C34H32FeN4O4S2*2, charge -2, SMILES [*]SC(C)C1=C(C)C2=CC3=C(C(C)S[*])C(C)=C4C=C5C(C)=C(CCC(=O)[O-])C6=[N+]5[Fe-2]5(N2C1=CC1=C(C)C(CCC(=O)[O-])=C([CH+]6)N15)N43
- nitroxyl (MNXM726496; chebi:84879), HNO, charge 0, SMILES [H]N=O
- O2 (MNXM735438; chebi:15379), O2, charge 0, SMILES O=O

The same reaction in each source database:
- ModelSEED rxn41744: O2 + 2 H+ + 2 Cytochromes-C-Reduced + Nitroxyl = H2O + Nitrite + 2 Cytochromes-C-Oxidized
